# Generalized Nonconvulsive Seizure Disorder
Organism: Homo sapiens
Source: DisGeNet, disease

Members (4):
1. CACNB4, CHRNA7, JRK, SCN1A